CTBP (C-terminal binding proteins)
Signalling relations curated in SPIKE. Organism: Homo sapiens.
This phosphoprotein is a transcriptional repressor and may play a role during cellular proliferation. This protein and the product of a second closely related gene, CTBP2, can dimerize. Both proteins can also interact with a polycomb group protein complex which participates in regulation of gene expression during development.

Family with members: CTBP1, CTBP2